One subsystem of Curated model of A. baumannii ATCC 19606 (BioModels MODEL2406250008), a genome-scale metabolic model of Acinetobacter baumannii ATCC 19606 = CIP 70.34 = JCM 6841: 2 reactions and 32 genes.

reaction | equation | compartment | EC | gene rule | PMID
synthesis of octadecanoyl-[acyl-carrier protein] | Acetyl-[acyl-carrier protein] + 8 Malonyl-[acyl-carrier protein] + 16 NADPH → 16 NADP+ + Octadecanoyl-[acyl-carrier protein] + 8 CO2 + 8 Acyl-carrier protein | cytoplasm | 1.1.1.100, 1.3.1.9, 2.3.1.41, 2.3.1.180, 4.2.1.- | PROKKA_03462 and PROKKA_00604 and (PROKKA_03267 or PROKKA_02588 or PROKKA_02772 or PROKKA_00377) and PROKKA_00091 and PROKKA_02657 | -
oxidation of octadecanoic acid | Octadecanoic acid + 9 CoA + 8 FAD + 8 NAD+ + ATP → 9 Acetyl-CoA + 8 FADH2 + 8 NADH + AMP + Diphosphate | cytoplasm | 6.2.1.3, 1.3.99.-, 1.3.99.3, 1.3.99.13, 4.2.1.17, 1.1.1.35, 2.3.1.16, 2.3.1.9, 1.3.99.7 | PROKKA_00477 and (PROKKA_03590 or PROKKA_02492 or PROKKA_00821) and PROKKA_02218 and (PROKKA_03336 or PROKKA_00914) and (PROKKA_02348 or PROKKA_01590 or PROKKA_03335) and (PROKKA_00996 or PROKKA_00568 or PROKKA_03338 or PROKKA_03672 or PROKKA_03728 or PROKKA_03089 or PROKKA_01638 or PROKKA_02023 or PROKKA_03742 or PROKKA_03721 or PROKKA_03671 or PROKKA_00204 or PROKKA_00821 or PROKKA_00997) and PROKKA_00822 | -

Subsystem: c18:0)